Caption: Schematic of the circuits involved in the four phases of motor learning. (A) In the first phase, any random effort is driven by motivation and supported by convergent cortical, limbic, and dopaminergic signaling in the NAc, which then transfers this information to the SNc. (B) During the second phase (insightful behavior), the motor action is linked to a goal and through repetition, the SNc evaluates the appropriate way to perform the behavior, sending this information to the dorsal striatum, which integrates information from motor output, spatial cues from hippocampus, and value information from the amygdala. (C) The third phase requires optimization primarily through the engagement of the anterior cingulate gyrus and the DMS, which integrates inputs from motor cortex, cerebellum, and limbic structure to refine the motor action, and the involvement of DLS, for changes in strategies or high-demanding tasks. (D) During the fourth and final phases, the action becomes a habit. Activity in the DMS is reduced, and the DLS (particularly the direct pathway) remains engaged for performance. The TS is likely filtering irrelevant sensory stimuli to improve performance. M1, primary motor cortex; mPFC, medial prefrontal cortex; OFC, orbitofrontal cortex; TS, tail of the striatum; DLS, dorsolateral striatum; DMS, dorsomedial striatum; VS, ventral striatum; NAc, nucleus accumbens; Cb, cerebellum; GPe, globus pallidus external; GPi, globus pallidus internal; EP, entopeduncular nucleus; SNr, substantia nigra pars reticulata; SNc, substantia nigra pars compacta; VTA, ventral tegmental area; STN, subthalamic nucleus; DA, dopamine; dSPNs, direct pathway spiny projection neurons; iSPNs, indirect pathway spiny projection neurons.
Paper: Interpreting the role of the striatum during multiple phases of motor learning. Stefano Cataldi, et al. FEBS J. ;289(8):2263-2281. PMC8590810, F1
Pathway figure: Interpreting the role of the striatum during multiple phases of motor learning
